leishmanolysin
KEGG ortholog K01404
Symbol: GP63
EC: 3.4.24.36

Pathways
* Leishmaniasis (map05140)
* African trypanosomiasis (map05143)

Functional classification
* KEGG Orthology (KO) > Brite Hierarchies > Protein families: metabolism > Peptidases and inhibitors
* KEGG Orthology (KO) > Brite Hierarchies > Protein families: signaling and cellular processes > Glycosylphosphatidylinositol (GPI)-anchored proteins
* Enzymes > 3. Hydrolases > 3.4  Acting on peptide bonds (peptidases) > 3.4.24  Metalloendopeptidases > 3.4.24.36  leishmanolysin
* Peptidases and inhibitors > Metallo peptidases > Family M8: leishmanolysin family
* Glycosylphosphatidylinositol (GPI)-anchored proteins > Antigens

Genes in model organisms
* Arabidopsis thaliana (thale cress): AT5G42620
* Oryza sativa japonica (Japanese rice): 4334001

References
* Button LL and McMaster WR. Molecular cloning of the major surface antigen of leishmania. J Exp Med 167:724-9 (1988) PMID:3346625
* Joshi PB et al. Targeted gene deletion in Leishmania major identifies leishmanolysin (GP63) as a virulence factor. Mol Biochem Parasitol 120:33-40 (2002) doi:10.1016/S0166-6851(01)00432-7
